# Myosin phosphatase targeting family
Organism: Homo sapiens
Source: HGNC, mainclass

Members (5):
1. PPP1R12A, PPP1R12B, PPP1R12C, PPP1R16A, PPP1R16B